L-lactate dehydrogenase A-like 6B (gene LDHAL6B, UniProt Q3T056, BMDBP00573)

Organism: Bos taurus
Type: enzyme
EC: 1.1.1.27
General function: Energy production and conversion

Associated metabolites
L-Lactic acid; Pyruvic acid; NAD; NADH

Pathways
(S)-lactate from pyruvate: step 1/1; Cysteine Metabolism (SMP0087189); Fermentation; Gluconeogenesis (SMP0087223); Propanoate Metabolism (SMP0087248); Pyruvate fermentation to lactate; Pyruvate Metabolism (SMP0087231); Warburg Effect (SMP0087270)